# UDP-glucose 4-epimerase (galE, PA1384); also called Galactowaldenase, UDP-galactose 4-epimerase

Organism: Pseudomonas aeruginosa PAO1
General function: Involved in catalytic activity
Specific function: UDP-glucose = UDP-galactose

## Reactions
UDP-Glucose <=> Uridine diphosphategalactose

## Metabolites
dTDP-D-Galactose; dTDP-D-Glucose; UDP-Glucose; Uridine diphosphategalactose

## Gene Ontology
Function: binding; catalytic activity; coenzyme binding; cofactor binding; isomerase activity; racemase and epimerase activity; racemase and epimerase activity, acting on carbohydrates and derivatives; UDP-glucose 4-epimerase activity
Process: alcohol metabolic process; cellular metabolic process; galactose metabolic process; hexose metabolic process; metabolic process; monosaccharide metabolic process; small molecule metabolic process